EC 1.1.99.1: choline dehydrogenase

Other names: choline-cytochrome c reductase; choline oxidase
Class: Oxidoreductases (EC 1.-.-.-) > Acting on the CH-OH group of donors (EC 1.1.-.-) > With other acceptors (EC 1.1.99.-)
Reaction catalysed:
- choline + A = betaine aldehyde + AH2
Rhea reactions: choline + A = betaine aldehyde + AH2 (RHEA:17433)
Comments:
- In many bacteria, plants and animals, the osmoprotectant betaine is synthesized using different enzymes to catalyze the conversion of (1) choline into betaine aldehyde and (2) betaine aldehyde into betaine.
- In plants, the first reaction is catalyzed by EC 1.14.15.7 whereas in animals and many bacteria, it is catalyzed by either EC 1.1.99.1 or EC 1.1.3.17.
- The enzyme involved in the second step, EC 1.2.1.8, appears to be the same in plants, animals and bacteria.
Cofactors recorded on its proteins: FAD (122)
Pathways recorded on its proteins:
- Amine and polyamine biosynthesis; betaine biosynthesis via choline pathway; betaine aldehyde from choline (cytochrome c reductase route) (122)

Swiss-Prot proteins (122 in 121 organisms):
- Acinetobacter baumannii (strain AB0057): betA (B7I895)
- Acinetobacter baumannii (strain AB307-0294): betA (B7GYG5)
- Acinetobacter baumannii (strain ACICU): betA (B2HV79)
- Acinetobacter baumannii (strain AYE): betA (B0V945)
- Acinetobacter baumannii (strain SDF): betA (B0VST3)
- Acinetobacter baylyi (strain ATCC 33305 / BD413 / ADP1): betA (Q6FDF9)
- Agrobacterium fabrum (strain C58 / ATCC 33970) (Agrobacterium tumefaciens (strain C58)): betA (Q8UH55)
- Brucella anthropi (strain ATCC 49188 / DSM 6882 / CCUG 24695 / JCM 21032 / LMG 3331 / NBRC 15819 / NCTC 12168 / Alc 37) (Ochrobactrum anthropi): betA (A6X2G7)
- Brucella canis (strain ATCC 23365 / NCTC 10854 / RM-666): betA (A9M9H8)
- Brucella melitensis biotype 1 (strain ATCC 23456 / CCUG 17765 / NCTC 10094 / 16M): betA (Q8YFY2)
- Brucella ovis (strain ATCC 25840 / 63/290 / NCTC 10512): betA (A5VPA6)
- Brucella suis (strain ATCC 23445 / NCTC 10510): betA (B0CKN4)
- Brucella suis biovar 1 (strain 1330): betA (Q8G1Z8)
- Burkholderia ambifaria (strain ATCC BAA-244 / DSM 16087 / CCUG 44356 / LMG 19182 / AMMD) (Burkholderia cepacia (strain AMMD)): betA (Q0B711)
- Burkholderia ambifaria (strain MC40-6): betA (B1Z034)
- Burkholderia cenocepacia (strain ATCC BAA-245 / DSM 16553 / LMG 16656 / NCTC 13227 / J2315 / CF5610) (Burkholderia cepacia (strain J2315)): betA (B4EHJ2)
- Burkholderia cenocepacia (strain HI2424): betA (A0B2F7)
- Burkholderia lata (strain ATCC 17760 / DSM 23089 / LMG 22485 / NCIMB 9086 / R18194 / 383): betA (Q39A44)
- Burkholderia mallei (strain ATCC 23344): betA (Q62CH8)
- Burkholderia multivorans (strain ATCC 17616 / 249): betA (A9AMZ9)
- Burkholderia orbicola (strain AU 1054): betA (Q1BQE2)
- Burkholderia orbicola (strain MC0-3): betA (B1K707)
- Burkholderia pseudomallei (strain 1710b): betA (Q3JLL7)
- Burkholderia pseudomallei (strain K96243): betA (Q63KK7)
- Burkholderia thailandensis (strain ATCC 700388 / DSM 13276 / CCUG 48851 / CIP 106301 / E264): betA (Q2T6D0)
- Burkholderia vietnamiensis (strain G4 / LMG 22486) (Burkholderia cepacia (strain R1808)): betA (A4JJG6)
- Chromohalobacter israelensis (strain ATCC BAA-138 / DSM 3043 / CIP 106854 / NCIMB 13768 / 1H11) (Chromohalobacter salexigens): betA1 (Q1QXE1), betA (Q9L4K0)
- Citrobacter koseri (strain ATCC BAA-895 / CDC 4225-83 / SGSC4696): betA (A8AJN0)
- Cronobacter sakazakii (strain ATCC BAA-894) (Enterobacter sakazakii): betA (A7MFA8)
- Ectopseudomonas mendocina (strain ymp) (Pseudomonas mendocina): betA (A4XPI5)
- Escherichia coli (strain 55989 / EAEC): betA (B7L439)
- Escherichia coli (strain ATCC 8739 / DSM 1576 / NBRC 3972 / NCIMB 8545 / WDCM 00012 / Crooks): betA (B1J0W6)
- Escherichia coli (strain K12 / DH10B): betA (B1XE52)
- Escherichia coli (strain K12): betA (P17444)
- Escherichia coli (strain SE11): betA (B6I074)
- Escherichia coli (strain SMS-3-5 / SECEC): betA (B1LIJ7)
- Escherichia coli (strain UTI89 / UPEC): betA (Q1RFM3)
- Escherichia coli O127:H6 (strain E2348/69 / EPEC): betA (B7UJG4)
- Escherichia coli O139:H28 (strain E24377A / ETEC): betA (A7ZI50)
- Escherichia coli O157:H7: betA (Q8X6C6)
- Escherichia coli O157:H7 (strain EC4115 / EHEC): betA (B5Z1R0)
- Escherichia coli O17:K52:H18 (strain UMN026 / ExPEC): betA (B7N8L3)
- Escherichia coli O45:K1 (strain S88 / ExPEC): betA (B7MCD0)
- Escherichia coli O6:H1 (strain CFT073 / ATCC 700928 / UPEC): betA (Q8FKI9)
- Escherichia coli O6:K15:H31 (strain 536 / UPEC): betA (Q0TKW1)
- Escherichia coli O8 (strain IAI1): betA (B7M2V5)
- Escherichia coli O9:H4 (strain HS): betA (A7ZWV4)
- Homo sapiens (Human): CHDH (Q8NE62)
- Klebsiella pneumoniae subsp. pneumoniae (strain ATCC 700721 / MGH 78578): betA (A6T613)
- Klebsiella variicola (strain 342) (Klebsiella pneumoniae): betA (B5Y008)
- Mesorhizobium japonicum (strain LMG 29417 / CECT 9101 / MAFF 303099) (Mesorhizobium loti (strain MAFF 303099)): betA (Q985M5)
- Mus musculus (Mouse): Chdh (Q8BJ64)
- Paraburkholderia phymatum (strain DSM 17167 / CIP 108236 / LMG 21445 / STM815) (Burkholderia phymatum): betA (B2JS89)
- Paraburkholderia phytofirmans (strain DSM 17436 / LMG 22146 / PsJN) (Burkholderia phytofirmans): betA (B2TCJ8)
- Paraburkholderia xenovorans (strain LB400): betA (Q13NG7)
- Pectobacterium atrosepticum (strain SCRI 1043 / ATCC BAA-672) (Erwinia carotovora subsp. atroseptica): betA (Q6D6D9)
- Pectobacterium carotovorum subsp. carotovorum (strain PC1): betA (C6DKY4)
- Photobacterium profundum (strain SS9): betA (Q6LGH5)
- Proteus mirabilis (strain HI4320): betA (B4EX94)
- Pseudomonas aeruginosa (strain ATCC 15692 / DSM 22644 / CIP 104116 / JCM 14847 / LMG 12228 / 1C / PRS 101 / PAO1): betA (Q9HTJ2)
- Pseudomonas aeruginosa (strain LESB58): betA (B7V5R3)
- Pseudomonas aeruginosa (strain UCBPP-PA14): betA (Q02DZ0)
- Pseudomonas entomophila (strain DSM 28517 / CCUG 61470 / CECT 7985 / L48): betA (Q1IG70)
- Pseudomonas fluorescens (strain ATCC BAA-477 / NRRL B-23932 / Pf-5): betA (Q4K4K7)
- Pseudomonas fluorescens (strain Pf0-1): betA (Q3K5H3)
- Pseudomonas fluorescens (strain SBW25): betA (C3K3D3)
- Pseudomonas paraeruginosa (strain DSM 24068 / PA7) (Pseudomonas aeruginosa (strain PA7)): betA (A6VEI3)
- Pseudomonas putida (strain ATCC 47054 / DSM 6125 / CFBP 8728 / NCIMB 11950 / KT2440): betA (Q88CW6)
- Pseudomonas putida (strain ATCC 700007 / DSM 6899 / JCM 31910 / BCRC 17059 / LMG 24140 / F1): betA (A5WA97)
- Pseudomonas putida (strain GB-1): betA (B0KN19)
- Pseudomonas savastanoi pv. phaseolicola (strain 1448A / Race 6) (Pseudomonas syringae pv. phaseolicola (strain 1448A / Race 6)): betA (Q48CM7)
- Pseudomonas syringae pv. syringae (strain B728a): betA (Q4ZM63)
- Pseudomonas syringae pv. tomato (strain ATCC BAA-871 / DC3000): betA (Q88AE7)
- Rattus norvegicus (Rat): Chdh (Q6UPE0)
- Rhizobium etli (strain ATCC 51251 / DSM 11541 / JCM 21823 / NBRC 15573 / CFN 42): betA (Q2KB43)
- Rhizobium etli (strain CIAT 652): betA (B3PTE0)
- Rhizobium johnstonii (strain DSM 114642 / LMG 32736 / 3841) (Rhizobium leguminosarum bv. viciae): betA (Q1MJU4)
- Rhizobium leguminosarum bv. trifolii (strain WSM2304): betA (B5ZUG2)
- Rhizobium meliloti (strain 1021) (Ensifer meliloti) (Sinorhizobium meliloti): betA (P54223)
- Rhizobium rhizogenes (strain K84 / ATCC BAA-868) (Agrobacterium radiobacter): betA (B9JBA2)
- Serratia proteamaculans (strain 568): betA (A8GBX9)
- Shigella flexneri serotype 5b (strain 8401): betA (Q0T7N0)
- Sinorhizobium fredii (strain NBRC 101917 / NGR234): betA (C3MIE4)
- Sinorhizobium medicae (strain WSM419) (Ensifer medicae): betA (A6U6Y8)
- Staphylococcus aureus (strain COL): betA (Q5HCU1)
- Staphylococcus aureus (strain JH1): betA (A6U4Z2)
- Staphylococcus aureus (strain JH9): betA (A5IW37)
- Staphylococcus aureus (strain MRSA252): betA (Q6GDJ1)
- Staphylococcus aureus (strain MSSA476): betA (Q6G664)
- Staphylococcus aureus (strain MW2): betA (Q8NUM0)
- Staphylococcus aureus (strain Mu3 / ATCC 700698): betA (A7X6Z3)
- Staphylococcus aureus (strain Mu50 / ATCC 700699): betA (P60336)
- Staphylococcus aureus (strain N315): betA (P60337)
- Staphylococcus aureus (strain NCTC 8325 / PS 47): betA (Q2FV11)
- Staphylococcus aureus (strain Newman): betA (A6QK99)
- Staphylococcus aureus (strain USA300 / TCH1516): betA (A8Z5A4)
- Staphylococcus aureus (strain USA300): betA (Q2FDP9)
- Staphylococcus aureus (strain bovine RF122 / ET3-1): betA (Q2YWJ5)
- Staphylococcus epidermidis (strain ATCC 12228 / FDA PCI 1200): betA (Q8CMY2)
- Staphylococcus epidermidis (strain ATCC 35984 / DSM 28319 / BCRC 17069 / CCUG 31568 / BM 3577 / RP62A): betA (Q5HL11)
- Staphylococcus haemolyticus (strain JCSC1435): betA (Q4L9D7)
- Staphylococcus saprophyticus subsp. saprophyticus (strain ATCC 15305 / DSM 20229 / NCIMB 8711 / NCTC 7292 / S-41): betA (Q4A0Q1)
- Staphylococcus xylosus: betA (Q9X2M2)
- Stenotrophomonas maltophilia (strain K279a): betA (B2FQ89)
- Stenotrophomonas maltophilia (strain R551-3): betA (B4SHV9)
- Vibrio campbellii (strain ATCC BAA-1116): betA (A7N2P9)
- Vibrio vulnificus (strain CMCP6): betA (Q8D3K2)
- Vibrio vulnificus (strain YJ016): betA (Q7MF12)
- Xanthomonas campestris pv. campestris (strain 8004): betA (Q4UYN5)
- Xanthomonas campestris pv. campestris (strain ATCC 33913 / DSM 3586 / NCPPB 528 / LMG 568 / P 25): betA (Q8P5D7)
- Xanthomonas campestris pv. campestris (strain B100): betA (B0RNU9)
- Xanthomonas citri pv. citri (strain 306): betA (Q8PPG8)
- Xanthomonas euvesicatoria pv. vesicatoria (strain 85-10) (Xanthomonas campestris pv. vesicatoria): betA (Q3BXK8)
- Yersinia pestis: betA (Q8ZGW0)
- Yersinia pestis (strain Pestoides F): betA (A4TNP2)
- Yersinia pestis bv. Antiqua (strain Antiqua): betA (Q1C932)
- Yersinia pestis bv. Antiqua (strain Nepal516): betA (Q1CFR7)
- Yersinia pseudotuberculosis serotype I (strain IP32953): betA (Q66D54)
- Yersinia pseudotuberculosis serotype IB (strain PB1/+): betA (B2K8U4)
- Yersinia pseudotuberculosis serotype O:1b (strain IP 31758): betA (A7FKL6)
- Yersinia pseudotuberculosis serotype O:3 (strain YPIII): betA (B1JSR0)
